Pathway figure: Possible mechanisms that sorafenib and PI-103 differentially inhibits and activates key kinases in the Ras/Raf/MAPK and PI3K/AKT/mTOR pathways
Paper: PI-103 and Sorafenib Inhibit Hepatocellular Carcinoma Cell Proliferation by Blocking Ras/Raf/MAPK and PI3K/AKT/mTOR Pathways. ROBERTO GEDALY, et al. Anticancer Res. ;30(12):4951-4958. PMC3141822, Figure 4

Caption: Possible mechanisms that sorafenib and PI-103 differentially inhibits and activates key kinases in the Ras/Raf/MAPK and PI3K/AKT/mTOR pathways. (A) In the absence of added inhibitors, EGF/EGFR signaling activates Ras/Raf/MAPK and PI3K/AKT/mTOR pathways. Activation of S6K in the PI3K/AKT/mTOR pathway may induce feedback inhibition on Ras/Raf/MAPK and PI3K/AKT/mTOR pathways. (B) When sorafenib is added, sorafenib directly or indirectly inhibits Raf, MEK and ERK (shown by rectangles). Sorafenib may activate HGF/HGFR signaling via activation of PI3K, thus further activating AKT, mTOC1 and mTORC2 and S6K based on the activated levels after EGF stimulation (shown by ovals). Activation of S6K still causes feedback inhibition on both pathways. (C) Addition of PI-103 directly inhibits PI3K, mTORC1 and mTORC2. PI-103 indirectly inhibits AKT and S6K in the PI3K/AKT/mTOR pathway (shown by rectangles). Inhibition of S6K eliminates the feedback inhibition effect of S6K, thus increasing the signal towards the Ras/Raf/MAPK pathway and further stimulated the Ras, Raf, MEK and ERK phosphorylation based on the activated levels after EGF stimulation (shown by ovals). (D) Combination of sorafenib and PI-103 blocks EGF stimulated Ras/Raf/MAPK and PI3K/AKT/mTOR pathways. Therefore the combination of sorafenib and PI-103 may have an advantage over mono-drug treatment in HCC therapy.
